Reaction: NADH + O-[S-(2E,13Z-dotriacontadienoylpantetheine)-4'-phosphoryl]-L-serine residue + H(+) = O-[S-(13Z-dotriacontenoylpantetheine)-4'-phosphoryl]-L-serine residue + NAD(+)
Mass and charge balanced.
Compounds:
- NADH (MNXM10; chebi:57945), C21H27N7O14P2, charge -2, SMILES NC(=O)C1=CN([C@@H]2O[C@H](COP(=O)([O-])OP(=O)([O-])OC[C@H]3O[C@@H](N4C=NC5=C4N=CN=C5N)[C@H](O)[C@@H]3O)[C@@H](O)[C@H]2O)C=CC1
- O-[S-(2E,13Z-dotriacontadienoylpantetheine)-4'-phosphoryl]-L-serine residue (MNXM13123; chebi:87871), C46H83N3O9PS*2, charge -1, SMILES [*]N[C@@H](COP(=O)([O-])OCC(C)(C)[C@@H](O)C(=O)NCCC(=O)NCCSC(=O)/C=C/CCCCCCCCC/C=C\CCCCCCCCCCCCCCCCCC)C([*])=O
- H(+) (MNXM1; mnx:PROTON), H, charge 1, SMILES [H+]
- O-[S-(13Z-dotriacontenoylpantetheine)-4'-phosphoryl]-L-serine residue (MNXM11077; chebi:87872), C46H85N3O9PS*2, charge -1, SMILES [*]N[C@@H](COP(=O)([O-])OCC(C)(C)[C@@H](O)C(=O)NCCC(=O)NCCSC(=O)CCCCCCCCCCC/C=C\CCCCCCCCCCCCCCCCCC)C([*])=O
- NAD(+) (MNXM8; chebi:57540), C21H26N7O14P2, charge -1, SMILES NC(=O)C1=CC=C[N+]([C@@H]2O[C@H](COP(=O)([O-])OP(=O)([O-])OC[C@H]3O[C@@H](N4C=NC5=C4N=CN=C5N)[C@H](O)[C@@H]3O)[C@@H](O)[C@H]2O)=C1

The same reaction in each source database:
- MetaCyc: a cis-delta13-C32:1-[acp] + NAD+ <= a trans-delta2-cis-delta13-C32:2-[acp] + NADH + H+
- ModelSEED: NADH + H+ + a trans-delta2-cis-delta13-C32:2-[acp] = NAD + a cis-delta13-C32:1-[acp]

Names: trans-delta2-cis-delta13-C32:2-[acyl-carrier protein] reductase; trans-delta2-cis-delta13-C32:2-[acyl-carrier protein] reductase (NADPH, B-specific); RXN1G-299.c; RXN1G-299.d; enoyl-[acyl-carrier-protein] reductase (NADPH, Si-specific); meromycolic acid enoyl-[acyl-carrier-protein] reductase
EC numbers: 1.3.1.10 (enoyl-[acyl-carrier-protein] reductase (NADPH, Si-specific)); 1.3.1.118 (meromycolic acid enoyl-[acyl-carrier-protein] reductase)
Source identifiers: MetaCyc RXN1G-299, ModelSEED rxn26617, ModelSEED rxn38605
MetaNetX MNXR123533
